Archaeosine-tRNA biosynthesis in Pyrobaculum aerophilum (strain ATCC 51768 / DSM 7523 / JCM 9630 / CIP 104966 / NBRC 100827 / IM2)

Class: tRNA modification

Member: tRNA-guanine(15) transglycosylase, gene tgtA (PAE0777), UniProt Q8ZYH2, EC 2.4.2.48
  guanosine(15) in tRNA + 7-cyano-7-carbaguanine = 7-cyano-7-carbaguanosine(15) in tRNA + guanine [RHEA:43164]
  Cofactors: Zn(2+)
  Evidence for the pathway: by sequence model
